SynGO synapse annotation of Rpl10a
GO-CAM causal activity model. Organism: Mus musculus.
Rationale: 11/5/2018 Pim rule: NAS_CPLX_1 rationale: Ribosomes are present in the axonal compartment (Fig.1, RL22 used as marker protein using the RiboTag mouse line; electron and fluorescence microscopy) and protein translation is shown to occur in this compartment (PMID:27321671). RL10A is a generally accepted constituent of the ribosome. No functions of RL10A are known independent from the ribosomal complex. Inference to term "translation (GO:0006412)" occurs_in "presynapse (GO:0098793)" is trivial. C_ref CC: SynGO ID #1681 ("presynaptic ribosome") P_inf CC: SynGO ID #632 P_inf CC additional: - Collins et al.(2006), PMID:16635246, consensus, prep:psd - Distler et al.(2014), PMID:25211037, Table S1, prep:synapse Complex membership: RL10A protein is a fixed member of the 60S ribosomal subunit complex. - Shown in crystal structure (PMID:28138070, see Fig.1, name: L1-stalk) - GO annotations to "structural constituent of ribosome (GO:0003735)" (ISO and IEA). Experimental description: Briefly adult mouse brains (2-16 months, 20 animals, 10 g wet weight) were homogenized ... p. 915

Annotated activities:
1. activity of Rpl10a [author statement without traceable support: PMID 16452087]
   part of: translation at presynapse [PMID 16452087]

Gene products: Rpl10a